RHEA:29415: (S)-lactate(in) + H(+)(in) = (S)-lactate(out) + H(+)(out)

Left side:
- (S)-lactate (inside): CHEBI:16651; formula C3H5O3, charge -1; SMILES C[C@H](O)C(=O)[O-]
- H(+) [hydron] (inside): CHEBI:15378; formula H, charge 1; SMILES [H+]
Right side:
- (S)-lactate (outside): CHEBI:16651; formula C3H5O3, charge -1; SMILES C[C@H](O)C(=O)[O-]
- H(+) [hydron] (outside): CHEBI:15378; formula H, charge 1; SMILES [H+]
Reaction SMILES (left to right): C[C@H](O)C(=O)[O-].[H+]>>C[C@H](O)C(=O)[O-].[H+]
Status: approved, transport across a membrane, chemically balanced.
Cross-references: Reactome R-HSA-373867.6; Reactome R-HSA-373875.6; Reactome R-HSA-433698.5; Reactome R-HSA-9645220.5; EcoCyc TRANS-RXN-104; MetaCyc TRANS-RXN-104

Enzymes curated in Swiss-Prot (34 proteins, 20 organisms):
- Cricetulus longicaudatus (Long-tailed dwarf hamster): SLC16A1, Monocarboxylate transporter 1 (Q03064; physiological direction left-to-right and right-to-left; experimental; PMID:8124722)
- Escherichia coli (strain K12): lldP, L-lactate permease (P33231; physiological direction right-to-left; experimental; PMID:11785976); glcA, Glycolate permease GlcA (Q46839; physiological direction right-to-left; experimental; PMID:11785976)
- Homo sapiens (Human): SLC16A3, Monocarboxylate transporter 4 (O15427; physiological direction left-to-right and right-to-left; experimental; PMID:11101640, PMID:23935841, PMID:31719150); SLC16A7, Monocarboxylate transporter 2 (O60669; by similarity); SLC16A8, Monocarboxylate transporter 3 (O95907; by similarity); SLC16A1, Monocarboxylate transporter 1 (P53985; physiological direction left-to-right and right-to-left; experimental; PMID:12946269, PMID:33333023)
- Mus musculus (Mouse): Slc16a8, Monocarboxylate transporter 3 (O35308; by similarity); Slc16a7, Monocarboxylate transporter 2 (O70451; experimental; PMID:21792931); Slc16a1, Monocarboxylate transporter 1 (P53986; physiological direction left-to-right and right-to-left; by similarity); Slc16a3, Monocarboxylate transporter 4 (P57787; physiological direction left-to-right and right-to-left; by similarity)
- Plasmodium falciparum (isolate 3D7): PF3D7_0316600, Formate-nitrite transporter (O77389; experimental; PMID:25669138, PMID:25823844, PMID:28178359, PMID:37428074)
- Plasmodium knowlesi (strain H): PKNH_0825200, Formate-nitrite transporter (A0A679KXN5; experimental; PMID:33336890)
- Plasmodium malariae: FNT, Formate-nitrite transporter (A0A1C3KYI2; experimental; PMID:33336890)
- Plasmodium ovale: FNT, Formate-nitrite transporter (A0A1D3TGZ2; experimental; PMID:33336890)
- Plasmodium vivax: PVC01_080028700, Formate-nitrite transporter (A0A1G4GWI6; experimental; PMID:33336890)
- Rattus norvegicus (Rat): Slc16a3, Monocarboxylate transporter 4 (O35910; physiological direction left-to-right; experimental; PMID:10926847, PMID:9632638); Slc16a8, Monocarboxylate transporter 3 (O70461; by similarity); Slc16a1, Monocarboxylate transporter 1 (P53987; physiological direction left-to-right and right-to-left; experimental; PMID:10417314, PMID:10564700, PMID:17127621, PMID:19473976, PMID:8526936, PMID:9374487, PMID:9639576); Slc16a7, Monocarboxylate transporter 2 (Q63344; experimental; PMID:10417314, PMID:20695846)
- Toxoplasma gondii (strain ATCC 50611 / Me49): TGME49_209800, Formate-nitrite transporter 1 (A0A125YSC7; experimental; PMID:30237165, PMID:33762657); TGME49_292110, Formate-nitrite transporter 2 (S8EXD2; experimental; PMID:30237165); TGME49_229170, Formate-nitrite transporter 3 (S8GBB9; experimental; PMID:30237165)
- Bos taurus (Bovine): SLC16A1, Monocarboxylate transporter 1 (Q3MHW6; physiological direction left-to-right and right-to-left; by similarity)
- Entamoeba histolytica (strain ATCC 30459 / HM-1:IMSS / ABRM): EHI_198990, Formate-nitrite transporter (C4LWU5; by similarity)
- Escherichia coli O157:H7: lldP, L-lactate permease (P65254; physiological direction right-to-left; by similarity)
- Escherichia coli O6:H1 (strain CFT073 / ATCC 700928 / UPEC): lldP, L-lactate permease (P65253; physiological direction right-to-left; by similarity)
- Gallus gallus (Chicken): SLC16A3, Monocarboxylate transporter 4 (P57788; physiological direction left-to-right and right-to-left; by similarity); SLC16A8, Monocarboxylate transporter 3 (Q90632; curator inference; PMID:10924129)
- Meriones unguiculatus (Mongolian jird) (Gerbillus unguiculatus): SLC16A1, Monocarboxylate transporter 1 (O35439; physiological direction left-to-right and right-to-left; by similarity); SLC16A7, Monocarboxylate transporter 2 (O35440; by similarity)
- Mesocricetus auratus (Golden hamster): SLC16A7, Monocarboxylate transporter 2 (P53988; by similarity)
- Salmonella typhi: lldP, L-lactate permease (Q8Z2E3; physiological direction right-to-left; by similarity)
- Salmonella typhimurium (strain LT2 / SGSC1412 / ATCC 700720): lldP, L-lactate permease (Q8ZL63; physiological direction right-to-left; by similarity)

Literature: PMID:9639576, PMID:7677755, PMID:9374487, PMID:10417314, PMID:11785976, PMID:25669138
